Dirlotapide (USAN/INN)
KEGG drug D03867
Also called: Slentrol [veterinary] (TN)

Properties:
  Formula: C40H33F3N4O3
  Exact mass: 674.2505
  Mol weight: 674.71

Efficacy:
  Antiobesity (veterinary), Gut microsomal triglyceride transport protein (gMTP) inhibitor

Targets:
  MTTP

Pathways of the targets:
  Fat digestion and absorption (ko04975)

Comment:
  Not for use in humans.
  veterinary medicine - Treatment of obesity in companion animals (dogs)

Cross-references:
  CAS: 481658-94-0
  PubChem: 17397951
  LigandBox: D03867
